The role of toll-like receptor 4 in tumor microenvironment
The role of toll-like receptor 4 in tumor microenvironment. Jing Li, et al. Oncotarget. 2017 Sep 12;8(39):66656-66667. PMC5630445, F2

Once been activated, TLR4/NF-κB signaling pathway induces production of MMP-9, TNF-α, VEGF by tumor-associated macrophages.

Possible Homo sapiens genes, matched automatically to the figure's text: VEGFA, PGF, TNF, VEGFD, TLR4, VEGFC, NFKB1, MMP9, VEGFB
